AMP biosynthesis via salvage pathway in Burkholderia cenocepacia (strain HI2424)

Class: Purine metabolism

Sub-pathway: AMP from ADP
Step 1 of 1: Adenylate kinase, gene adk (Bcen2424_2548), UniProt A0K9X1, EC 2.7.4.3
  AMP + ATP = 2 ADP [RHEA:12973]
  Location: Cytoplasm
  Evidence for the pathway: by sequence model

Sub-pathway: AMP from adenine
Step 1 of 1: Adenine phosphoribosyltransferase, gene apt (Bcen2424_2784), UniProt A0KAK7, EC 2.4.2.7
  AMP + diphosphate = 5-phospho-alpha-D-ribose 1-diphosphate + adenine [RHEA:16609]
  Location: Cytoplasm
  Evidence for the pathway: by sequence model
